Equation: (R)-mevalonate + ATP = (R)-5-phosphomevalonate + ADP + H(+)
Left side:
- (R)-mevalonate: CHEBI:36464; formula C6H11O4, charge -1; SMILES C[C@@](O)(CCO)CC(=O)[O-]
- ATP [ATP(4−)]: CHEBI:30616; formula C10H12N5O13P3, charge -4; SMILES Nc1ncnc2c1ncn2[C@@H]1O[C@H](COP(=O)([O-])OP(=O)([O-])OP(=O)([O-])[O-])[C@@H](O)[C@H]1O
Right side:
- (R)-5-phosphomevalonate [(R)-5-phosphonatomevalonate(3−)]: CHEBI:58146; formula C6H10O7P, charge -3; SMILES C[C@@](O)(CCOP(=O)([O-])[O-])CC(=O)[O-]
- ADP [ADP(3−)]: CHEBI:456216; formula C10H12N5O10P2, charge -3; SMILES Nc1ncnc2c1ncn2[C@@H]1O[C@H](COP(=O)([O-])OP(=O)([O-])[O-])[C@@H](O)[C@H]1O
- H(+) [hydron]: CHEBI:15378; formula H, charge 1; SMILES [H+]
Reaction SMILES (left to right): C[C@@](O)(CCO)CC(=O)[O-].NC1=NC=NC2=C1N=CN2[C@@H]1O[C@H](COP(=O)([O-])OP(=O)([O-])OP(=O)([O-])[O-])[C@@H](O)[C@H]1O>>C[C@@](O)(CCOP(=O)([O-])[O-])CC(=O)[O-].NC1=NC=NC2=C1N=CN2[C@@H]1O[C@H](COP(=O)([O-])OP(=O)([O-])[O-])[C@@H](O)[C@H]1O.[H+]
Status: approved, chemically balanced.

Enzymes curated in Swiss-Prot (23 proteins, 23 organisms):
- Homo sapiens (Human): MVK (Q03426; experimental; PMID:11278915, PMID:18302342, PMID:9325256, PMID:9392419)
- Methanocaldococcus jannaschii (strain ATCC 43067 / DSM 2661 / JAL-1 / JCM 10045 / NBRC 100440) (Methanococcus jannaschii): mvk (Q58487; experimental; PMID:10497066, PMID:12880770)
- Rattus norvegicus (Rat): Mvk (P17256; experimental; PMID:14680942)
- Saccharolobus solfataricus (strain ATCC 35092 / DSM 1617 / JCM 11322 / P2) (Sulfolobus solfataricus): mvk (Q980D2; experimental; PMID:23378249)
- Saccharomyces cerevisiae (strain ATCC 204508 / S288c) (Baker's yeast): ERG12 (P07277; physiological direction left-to-right; experimental; PMID:1645230)
- Aeropyrum pernix (strain ATCC 700893 / DSM 11879 / JCM 9820 / NBRC 100138 / K1): mvk (Q9Y946; by sequence model)
- Arabidopsis thaliana (Mouse-ear cress): At5g27450 (P46086; by similarity)
- Archaeoglobus fulgidus (strain ATCC 49558 / DSM 4304 / JCM 9628 / NBRC 100126 / VC-16): mvk (O27995; by sequence model)
- Aspergillus fumigatus (strain ATCC MYA-4609 / CBS 101355 / FGSC A1100 / Af293) (Neosartorya fumigata): erg12 (Q4WP25; physiological direction left-to-right; curator inference; PMID:22106303)
- Bos taurus (Bovine): MVK (Q5E9T8; by similarity)
- Candida albicans (strain SC5314 / ATCC MYA-2876) (Yeast): ERG12 (A0A1D8PEL1; physiological direction left-to-right; by similarity)
- Dictyostelium discoideum (Social amoeba): mvk (Q86AG7; by similarity)
- Gibberella zeae (strain ATCC MYA-4620 / CBS 123657 / FGSC 9075 / NRRL 31084 / PH-1) (Wheat head blight fungus) (Fusarium graminearum): ERG12 (I1RPE5; physiological direction left-to-right; curator inference; PMID:30874562)
- Methanothermobacter thermautotrophicus (strain ATCC 29096 / DSM 1053 / JCM 10044 / NBRC 100330 / Delta H) (Methanobacterium thermoautotrophicum): mvk (Q50559; by sequence model)
- Mus musculus (Mouse): Mvk (Q9R008; by similarity)
- Pyrococcus abyssi (strain GE5 / Orsay): mvk (Q9V187; by sequence model)
- Pyrococcus furiosus (strain ATCC 43587 / DSM 3638 / JCM 8422 / Vc1): mvk (Q8U0F3; by sequence model)
- Pyrococcus horikoshii (strain ATCC 700860 / DSM 12428 / JCM 9974 / NBRC 100139 / OT-3): mvk (O59291; by sequence model)
- Schizosaccharomyces pombe (strain 972 / ATCC 24843) (Fission yeast): erg12 (Q09780; physiological direction left-to-right; by similarity)
- Thermococcus gammatolerans (strain DSM 15229 / JCM 11827 / EJ3): mvk (C5A7L8; by sequence model)
- Thermococcus kodakarensis (strain ATCC BAA-918 / JCM 12380 / KOD1) (Pyrococcus kodakaraensis (strain KOD1)): mvk (Q5JJC6; by sequence model)
- Thermococcus onnurineus (strain NA1): mvk (B6YST1; by sequence model)
- Thermococcus sibiricus (strain DSM 12597 / MM 739): mvk (C6A3T5; by sequence model)

Literature: PMID:10497066, PMID:38473803, PMID:9325256, PMID:9392419

Enzyme classification: EC 2.7.1.36, mevalonate kinase
Gene Ontology function: GO:0004496 mevalonate kinase activity
Cross-references: Reactome R-HSA-191380.4; MetaCyc MEVALONATE-KINASE-RXN; KEGG R02245
Rhea entry RHEA:17065.
